Reaction: S-adenosyl-L-homocysteine + gentamicin X2 = S-adenosyl-L-methionine + 3 H(+) + Gentamicin A
Mass and charge balanced.
Compounds:
- S-adenosyl-L-homocysteine (MNXM1102167; chebi:57856), C14H20N6O5S, charge 0, SMILES NC1=NC=NC2=C1N=CN2[C@@H]1O[C@H](CSCC[C@H]([NH3+])C(=O)[O-])[C@@H](O)[C@H]1O
- gentamicin X2 (MNXM54877; chebi:195255), C19H42N4O10, charge 4, SMILES C[NH2+][C@@H]1[C@@H](O)[C@@H](O[C@@H]2[C@@H](O)[C@H](O[C@H]3O[C@H](CO)[C@@H](O)[C@H](O)[C@H]3[NH3+])[C@@H]([NH3+])C[C@H]2[NH3+])OC[C@]1(C)O
- S-adenosyl-L-methionine (MNXM1363767; chebi:59789), C15H23N6O5S, charge 1, SMILES C[S+](CC[C@H]([NH3+])C(=O)[O-])C[C@H]1O[C@@H](N2C=NC3=C2N=CN=C3N)[C@H](O)[C@@H]1O
- H(+) (MNXM1; mnx:PROTON), H, charge 1, SMILES [H+]
- Gentamicin A (MNXM727139; keggC:C01917), C18H36N4O10, charge 0, SMILES CN[C@@H]1[C@@H](O)[C@@H](O[C@@H]2[C@@H](O)[C@H](O[C@H]3O[C@H](CO)[C@@H](O)[C@H](O)[C@H]3N)[C@@H](N)C[C@H]2N)OC[C@H]1O

The same reaction in each source database:
- MetaCyc: S-adenosyl-L-methionine + gentamicin A => gentamicin X2 + S-adenosyl-L-homocysteine + H+
- ModelSEED: S-Adenosyl-L-methionine + Gentamicin A = S-Adenosyl-homocysteine + H+ + Gentamicin X2

Names: gentamycin A methyltransferase; RXN-13234.c
EC numbers: 2.1.1; 2.1.1.-
Source identifiers: MetaCyc RXN-13234, ModelSEED rxn23488
MetaNetX MNXR117958
